Pathway figure: P-Rex1 acts as a convergence point for pro-oncogenic/metastatic pathways
Paper: The P-Rex1/Rac signaling pathway as a point of convergence for HER/ErbB receptor and GPCR responses. Marcelo G. Kazanietz, et al. Small GTPases. 2018;9(4):297-303. PMC5997144, F2
Automatic matches of the figure's words to Homo sapiens gene names (unchecked): HRG, CXCR4, PREX1, HIF1A

Caption: P-Rex1 acts as a convergence point for pro-oncogenic/metastatic pathways. (A) Activation of P-Rex1 by ligand stimulation of HER/ErbB receptors (for example with HRG) and CXCR4 (with SDF-1). PIP3 and Gβγ subunits generated upon receptor stimulation activate P-Rex1 GEF-activity toward Rac. (B) HER/ErbB receptors transactivate CXCR4 independently of SDF-1, leading to P-Rex1/Rac activation. (C) Sustained stimulation of HER3/ErbB3 stabilizes the expression of the HIF-1α, leading to enhanced transcriptional activation of the CXCR4 gene. This results in up-regulation of CXCR4 surface expression and augmented P-Rex1/Rac1 motility signaling.
